Relations of Homo sapiens OR5K3 in Comparative Toxicogenomics Database, through Pathway Commons
Pathway Commons computed the links between genes from records about chemicals. Many just mean that two genes share a chemical or a treatment in the cited papers.

OR5K3 is affected by CGP 52608 [PMID 28238834]; benzo[a]pyrene [PMID 27901495].
OR5K3 is in a complex with RORA.